Organism: Homo sapiens
Source: CORUM
Cell line: SHSY-5Y cells
Purification: gst pull down
Reference: PMID 15086532

Subunits (2):
- OPRL1 (opioid related nociceptin receptor 1): Nociceptin receptor
- GPRASP1 (G protein-coupled receptor associated sorting protein 1): G-protein coupled receptor-associated sorting protein 1

Complex: GPRASP1-OPRL1 complex
GPCR-associated sorting proteins (GASPs) play an important role in the post-endocytic sorting of GPCRs. They mediate the degradation or recycling pathway, and regulate cell signaling transduction and other biological processes (PMID: 32952108).
Synonyms: GASP1-ORL1 complex
Functions: G protein-coupled receptor signaling pathway; G protein-coupled opioid receptor signaling pathway; G protein-coupled receptor catabolic process
